Type: synthetic organic

Targets:
- FFA1 receptor [FFAR1] (agonist; pEC50 7.7; human; PMID 40158321)
- FFA1 receptor [FFAR1] (agonist; pEC50 7.4; human; PMID 40158321)
- FFA1 receptor [FFAR1] (agonist; pEC50 7.8; human; PMID 40158321)

Ligand: ZYDG2